Organism: Burkholderia thailandensis (strain ATCC 700388 / DSM 13276 / CCUG 48851 / CIP 106301 / E264)

Sub-pathway: chorismate from D-erythrose 4-phosphate and phosphoenolpyruvate
Step 5 of 7: Shikimate kinase, gene aroK (BTH_I3024), UniProt Q2SU71, EC 2.7.1.71
  shikimate + ATP = 3-phosphoshikimate + ADP + H(+) [RHEA:13121]
  Cofactors: Mg(2+)
  Location: Cytoplasm
  Evidence for the pathway: by sequence model
Step 7 of 7: Chorismate synthase, gene aroC (BTH_I2614), UniProt Q2SVC0, EC 4.2.3.5
  5-O-(1-carboxyvinyl)-3-phosphoshikimate = chorismate + phosphate [RHEA:21020]
  Cofactors: FMNH2
  Function: Catalyzes the anti-1,4-elimination of the C-3 phosphate and the C-6 proR hydrogen from 5-enolpyruvylshikimate-3-phosphate (EPSP) to yield chorismate, which is the branch point compound that serves as the starting substrate for the three terminal pathways of aromatic amino acid biosynthesis. This reaction introduces a second double bond into the aromatic ring system.
  Evidence for the pathway: by sequence model

Pathway: chorismate biosynthesis (metabolic intermediate biosynthesis) in Burkholderia thailandensis (strain ATCC 700388 / DSM 13276 / CCUG 48851 / CIP 106301 / E264).
